MNXR199169: reaction in the MetaNetX namespace

Reaction: UDP-2-acetamido-4-amino-2,4,6-trideoxy-alpha-D-galactose (MNXM1100749) = UDP-2-acetamido-2,6-dideoxy-alpha-D-xylo-hex-4-ulose (MNXM741286)
Not balanced or not checked.

The same reaction in each source database:
- KEGG R13087: UDP-2-acetamido-4-dehydro-2,6-dideoxyglucose <=> UDP-2-acetamido-4-amino-2,4,6-trideoxy-D-galactose
